SER-tRNAs (cpd28152) in ModelSEED biochemistry

formula C28H35N11O21P3R, charge -2; SMILES *OP(=O)(O)OC[C@H]1O[C@@H](n2ccc(N)nc2=O)[C@H](O)[C@@H]1OP(=O)([O-])OC[C@H]1O[C@@H](n2ccc(N)nc2=O)[C@H](O)[C@@H]1OP(=O)([O-])OC[C@H]1O[C@@H](n2cnc3c(N)ncnc32)[C@H](O)[C@@H]1O

Synonyms: a TRNA(SER); a tRNAser

MetaCyc SER-tRNAs

Formed in:
- H+ + UDP-N-acetylmuramoyl-L-alanyl-D-glutamyl-N6-(L-alanyl)-L-lysyl-D- alanyl-D-alanine + Charged-SER-tRNAs <=> UDP-N-acetylmuramoyl-L-alanyl-D-glutamyl-N6-(L-alanyl-L-seryl)-L-lysyl-D-alanyl-D-alanine + SER-tRNAs (rxn21626, EC 2.3.2.-)
Consumed in:
- ATP + L-Serine + SER-tRNAs <=> PPi + AMP + 2 H+ + Charged-SER-tRNAs (rxn27105, EC 6.1.1.11)
- ATP + L-Serine + SER-tRNAs <=> PPi + AMP (rxn43380, EC 6.1.1.11)